Cacna1e (MGI:MGI:106217)
GO-CAM causal activity model. Organism: Mus musculus.

Annotated activities:
- Cacna1e acts causally upstream of or within nervous system process [PMID 17376845]
- Cacna1e acts causally upstream of or within response to pain [PMID 12074836]
- Cacna1e acts causally upstream of or within calcium ion transport [PMID 12827191]
- Cacna1e acts causally upstream of or within glucose homeostasis [PMID 11735114]
- Cacna1e acts causally upstream of or within calcium ion transmembrane transport (occurs in dorsal root ganglion; occurs in neuron) [PMID 12074836]
- Cacna1e acts causally upstream of or within calcium ion transmembrane transport (occurs in pancreatic D cell; occurs in endocrine pancreas) [PMID 17369816]
- Cacna1e acts causally upstream of or within calcium ion transmembrane transport (occurs in type B pancreatic cell; occurs in islets of Langerhans) [PMID 15630454]
- Cacna1e acts causally upstream of or within behavioral fear response [PMID 11854466]
- Cacna1e acts causally upstream of or within behavioral response to pain [PMID 10801976]
- Cacna1e acts causally upstream of or within transmission of nerve impulse [PMID 19193890]
- Cacna1e acts causally upstream of or within sensory perception of pain [PMID 19726083]
- Cacna1e acts causally upstream of or within calcium ion transmembrane transport (occurs in amygdala; occurs in CNS neuron (sensu Vertebrata)) [PMID 11854466]
- Cacna1e acts causally upstream of or within calcium ion transmembrane transport (occurs in heart) [PMID 14976402]
- Cacna1e acts causally upstream of or within regulation of insulin secretion involved in cellular response to glucose stimulus [PMID 15630454]
- Cacna1e acts causally upstream of or within visual learning [PMID 11263998]
- Cacna1e acts causally upstream of or within flagellated sperm motility [PMID 11959138]
- Cacna1e acts causally upstream of or within locomotory behavior [PMID 10801976]
- Cacna1e acts causally upstream of or within calcium ion transmembrane transport (occurs in sperm) [PMID 11959138]
- Cacna1e acts causally upstream of or within regulation of somatostatin secretion [PMID 17369816]
- Cacna1e acts causally upstream of or within regulation of heart rate [PMID 14976402]
- Cacna1e acts causally upstream of or within fear response [PMID 10801976]
- Cacna1e has voltage-gated calcium channel activity; occurs in dorsal root ganglion; occurs in neuron [PMID 11102459, PMID 12074836]
- Cacna1e has voltage-gated calcium channel activity; occurs in endocrine pancreas; occurs in pancreatic D cell [PMID 17369816]
- Cacna1e has voltage-gated calcium channel activity [PMID 12827191]
- Cacna1e has voltage-gated calcium channel activity; occurs in CNS neuron (sensu Vertebrata); occurs in amygdala [PMID 11854466]
- Cacna1e has voltage-gated calcium channel activity; occurs in sperm [PMID 11959138]
- Cacna1e has voltage-gated calcium channel activity; occurs in cerebellum granule cell layer; occurs in granule cell [PMID 11102459]
- Cacna1e has voltage-gated calcium channel activity; occurs in islets of Langerhans; occurs in type B pancreatic cell [PMID 15630454]
- Cacna1e has voltage-gated calcium channel activity; occurs in heart [PMID 14976402]
Other statements:
- Cacna1e (part of voltage-gated calcium channel complex) [PMID 11296258]